miglyol 812
Sus scrofa domesticus, Comparative Toxicogenomics Database, MeSH C022834

Effects on cell and tissue processes:
- miglyol 812 results in decreased adult feeding behavior (PMID 26408152)
- miglyol 812 results in decreased motor behavior (PMID 26408152)
- miglyol 812 affects triglyceride homeostasis, in Serum (PMID 26408152)
